MNXR180861: 1-acylglycerophosphoethanolamine O-acyltransferase (18:0/18:2(9Z,12Z))

Reaction: Phosphatidylethanolamine (18:0/18:2(9Z,12Z)) (MNXM146443) + CoA (MNXM727276) = L-2-Lysophosphatidylethanolamine (MNXM728376) + (9Z,12Z)-octadecadienoyl-CoA (MNXM735506)
Not balanced or not checked.
Compounds:
- Phosphatidylethanolamine (18:0/18:2(9Z,12Z)) (MNXM146443; biggM:pe1801829Z12Z)
- CoA (MNXM727276; chebi:57287), C21H32N7O16P3S, charge -4, SMILES CC(C)(COP(=O)([O-])OP(=O)([O-])OC[C@H]1O[C@@H](N2C=NC3=C2N=CN=C3N)[C@H](O)[C@@H]1OP(=O)([O-])[O-])[C@@H](O)C(=O)NCCC(=O)NCCS
- L-2-Lysophosphatidylethanolamine (MNXM728376; seedM:cpd12547), C6H13NO7P*, charge 0, SMILES [*]C(=O)OC[C@@H](O)COP(=O)([O-])OCC[NH3+]
- (9Z,12Z)-octadecadienoyl-CoA (MNXM735506; chebi:57383), C39H62N7O17P3S, charge -4, SMILES CCCCC/C=C\C/C=C\CCCCCCCC(=O)SCCNC(=O)CCNC(=O)[C@H](O)C(C)(C)COP(=O)([O-])OP(=O)([O-])OC[C@H]1O[C@@H](N2C=NC3=C2N=CN=C3N)[C@H](O)[C@@H]1OP(=O)([O-])[O-]

The same reaction in each source database:
- ModelSEED rxn35143 (1-acylglycerophosphoethanolamine O-acyltransferase (18:0/18:2(9Z,12Z)); R_1AGPEAT1801829Z12Z): L-2-Lysophosphatidylethanolamine + linoleic coenzyme A = CoA + phosphatidylethanolamine (18:0/18:2(9Z,12Z))
